RHEA:59612: Xaa-Arg dipeptidase

Enzyme classification: EC 3.4.13.4, Xaa-Arg dipeptidase
Equation: beta-alanyl-L-ornithine + H2O = beta-alanine + L-ornithine
Left side:
- beta-alanyl-L-ornithine [β-alanyl-L-ornithine(1+)]: CHEBI:143162; formula C8H18N3O3, charge 1; SMILES [NH3+]CCC[C@H](NC(=O)CC[NH3+])C(=O)[O-]
- H2O [water]: CHEBI:15377; formula H2O, charge 0; SMILES O
Right side:
- beta-alanine [β-alanine zwitterion]: CHEBI:57966; formula C3H7NO2, charge 0; SMILES [NH3+]CCC(=O)[O-]
- L-ornithine [L-ornithinium(1+)]: CHEBI:46911; formula C5H13N2O2, charge 1; SMILES [NH3+]CCC[C@H]([NH3+])C(=O)[O-]
Reaction SMILES (left to right): [NH3+]CCC[C@H](NC(=O)CC[NH3+])C(=O)[O-].[H]O[H]>>[NH3+]CCC(=O)[O-].[NH3+]CCC[C@H]([NH3+])C(=O)[O-]
Status: approved, chemically balanced.

Enzymes curated in Swiss-Prot (2 proteins, 2 organisms):
- Homo sapiens (Human): PM20D2, Xaa-Arg dipeptidase (Q8IYS1; physiological direction left-to-right; experimental; PMID:24891507)
- Mus musculus (Mouse): Pm20d2, Xaa-Arg dipeptidase (A3KG59; physiological direction left-to-right; experimental; PMID:24891507)

Literature: PMID:24891507, PMID:5436646
